Pathway: Amino-acid degradation
Organism: Oryza sativa subsp. japonica (Rice)

Class: Amino-acid degradation

Member: 2-oxoadipate dioxygenase/decarboxylase, chloroplastic/amyloplastic, gene FLO7 (Os10g0463800), UniProt Q337M4, EC 1.13.11.93
  2-oxoadipate + O2 => (R)-2-hydroxyglutarate + CO2 [RHEA:71787] PMID:32523014
  Cofactors: Fe(2+)
  Location: Plastid, chloroplast. Plastid, amyloplast
  Function: Catalyzes the decarboxylation and hydroxylation of 2-oxoadipate (2OA) to form D-2-hydroxyglutarate (D-2-HGA) (PubMed:32523014). Is involved in a D-lysine catabolic pathway (PubMed:32523014). Involved in the regulation of starch synthesis and amyloplast development within the peripheral endosperm during the grain-filling stage (PubMed:26608643).
  Evidence for the pathway: curator inference
